Regulated entity: GPER1
Type: protein
Organism: Homo sapiens
Identifier: Q99527
Protein name: G protein-coupled estrogen receptor 1

Curated causal relations that act on it:
1. 17beta-estradiol (small molecule) up-regulates GPER1 by chemical activation.
  Evidence (PMID 18262661; Homo sapiens): Recent studies have revealed the contribution of a novel estrogen receptor gpr30, which belongs to the family of seven-transmembrane g-protein-coupled receptors, to many of the rapid biological responses to estrogen.
  Evidence (PMID 15705806; Chlorocebus aethiops, COS-7 cell): Competition binding assays of E2-Alexa 633 binding with 17β-estradiol demonstrated a Ki for 17β-estradiol of approximately 6.6 nM for GPR30 (Fig. 2F). These results demonstrate that a classic GPCR superfamily member directly binds a sex steroid hormone and that GPR30 is an estrogen-binding receptor.  Activating GPR30 by estrogen resulted in intracellular calcium mobilization and synthesis of phosphatidylinositol 3,4,5-trisphosphate in the nucleus.
2. tamoxifen (chemical) up-regulates GPER1 by chemical activation.
  Evidence (PMID 15539556; Homo sapiens): The finding that the antiestrogens tamoxifen and ici 182,780, and an environmental estrogen, ortho,para-dichlorodiphenyldichloroethylene (o,p'-dde), have high binding affinities to the receptor and mimic the actions of e2 has important implications for both the development and treatment of estrogen-dependent breast cancer.
3. hsa-miR-424-5p (microRNA) represses the expression of GPER1 by post transcriptional regulation.
  Evidence (PMID 26638889; Homo sapiens, Ishikawa cell): The results showed that co-transfection of miR-424 mimic with GPER wt in Ishikawa cells significantly suppressed luciferase activity, but not in GPER mut transfection groups.